codeine 3-O-demethylase
Rhea reaction RHEA:27413

Enzyme classification: EC 1.14.11.32, codeine 3-O-demethylase
Equation: codeine + 2-oxoglutarate + O2 = morphine + formaldehyde + succinate + CO2
Left side:
- codeine [codeine(1+)]: CHEBI:57871; formula C18H22NO3, charge 1; SMILES COc1ccc2c3c1O[C@H]1[C@@H](O)C=C[C@H]4[C@@H](C2)[NH+](C)CC[C@@]341
- 2-oxoglutarate [2-oxoglutarate(2−)]: CHEBI:16810; formula C5H4O5, charge -2; SMILES O=C([O-])CCC(=O)C(=O)[O-]
- O2 [dioxygen]: CHEBI:15379; formula O2, charge 0; SMILES O=O
Right side:
- morphine [morphine(1+)]: CHEBI:58097; formula C17H20NO3, charge 1; SMILES C[NH+]1CC[C@]23c4c5ccc(O)c4O[C@H]2[C@@H](O)C=C[C@H]3[C@H]1C5
- formaldehyde: CHEBI:16842; formula CH2O, charge 0; SMILES C=O
- succinate [succinate(2−)]: CHEBI:30031; formula C4H4O4, charge -2; SMILES O=C([O-])CCC(=O)[O-]
- CO2 [carbon dioxide]: CHEBI:16526; formula CO2, charge 0; SMILES O=C=O
Reaction SMILES (left to right): [H][C@]12/C=C\[C@H](O)[C@@H]3OC4=C5C(=CC=C4OC)C[C@H]1[NH+](C)CC[C@]532.O=C([O-])CCC(=O)C(=O)[O-].O=O>>[H][C@]12/C=C\[C@H](O)[C@@H]3OC4=C5C(=C\C=C/4O)/C[C@H]1[NH+](C)CC[C@]/532.[H]C([H])=O.O=C([O-])CCC(=O)[O-].O=C=O
Status: approved, chemically balanced.
Gene Ontology function: GO:0102805 codeine O-demethylase activity
Cross-references: MetaCyc RXN-8152; KEGG R09402

Enzymes curated in Swiss-Prot (1 proteins, 1 organisms):
- Papaver somniferum (Opium poppy): CODM, Codeine O-demethylase (D4N502; experimental; PMID:20228795, PMID:22098111, PMID:23928311, PMID:29779229)

Literature: PMID:23928311, PMID:20228795
